# Sugiresinol
KEGG compound C20133
Also called: Sequirin A

Properties:
Formula: C17H18O4
Exact mass: 286.1205
Mol weight: 286.32

Classification:
Phytochemical compounds > Phenylpropanoids > Lignans > Norlignans

Cross-references:
CAS: 2141-07-3
PubChem: 135626593
KNApSAcK: C00032262
